RAD51B
Organism: Homo sapiens

Complexes listed under this subunit:
1. RAD51B, RAD51C, XRCC2, RAD51D, HELQ [KEGG-MEDICUS]
2. other DNA repair complexes: RAD51B, XRCC3 [Compleat; PMID 9159392]
3. RAD51B/RAD51C: RAD51B, RAD51C [CORUM, Compleat, SIGNOR; PMID 11751636, 11744692]
4. RAD51B-RAD51C-RAD51D-XRCC2-XRCC3 complex: RAD51B, RAD51C, XRCC3, XRCC2, RAD51D [CORUM, Compleat; PMID 11744692]
5. BCDX2 complex: RAD51B, RAD51C, XRCC2, RAD51D [CORUM, Compleat, ComplexPortal, KEGG-MEDICUS, PDB, hu.MAP3; PMID 11842113, 11751635, 37344587, 32669601, 23149936, 14755292, 15141025; PDB:8ouy, PDB:8gbj, PDB:8ouz, PDB:8faz]